Glycerophospholipid metabolism in Thermococcus kodakarensis (strain ATCC BAA-918 / JCM 12380 / KOD1) (Pyrococcus kodakaraensis (strain KOD1))

Class: Membrane lipid metabolism

Member: Geranylgeranylglyceryl phosphate synthase, gene TK1026, UniProt Q5JDY1, EC 2.5.1.41
  sn-glycerol 1-phosphate + (2E,6E,10E)-geranylgeranyl diphosphate = sn-3-O-(geranylgeranyl)glycerol 1-phosphate + diphosphate [RHEA:23404] PMID:24684232
  Cofactors: Mg(2+)
  Location: Cytoplasm
  Evidence for the pathway: by sequence model
Member: Digeranylgeranylglycerophospholipid reductase, gene TK1088, UniProt Q5JE27, EC 1.3.-.-
  a 2,3-bis-O-(geranylgeranyl)-sn-glycerol 1-phospholipid + 8 AH2 => a 2,3-bis-O-phytanyl-sn-glycerol 1-phospholipid + 8 A [RHEA:64376]
  2,3-bis-O-(geranylgeranyl)-sn-glycerol 1-phosphate + 8 AH2 => 2,3-bis-O-(phytanyl)-sn-glycerol 1-phosphate + 8 A [RHEA:64368]
  CDP-2,3-bis-O-(geranylgeranyl)-sn-glycerol + 8 AH2 => CDP-2,3-bis-O-(phytanyl)-sn-glycerol + 8 A [RHEA:84207]
  archaetidylserine + 8 AH2 => 2,3-bis-O-phytanyl-sn-glycero-3-phospho-L-serine + 8 A [RHEA:84215]
  Cofactors: FAD
  Evidence for the pathway: by sequence model
Member: Digeranylgeranylglyceryl phosphate synthase, gene TK1957, UniProt Q5JDN5, EC 2.5.1.42
  sn-3-O-(geranylgeranyl)glycerol 1-phosphate + (2E,6E,10E)-geranylgeranyl diphosphate = 2,3-bis-O-(geranylgeranyl)-sn-glycerol 1-phosphate + diphosphate [RHEA:18109]
  Cofactors: Mg(2+)
  Location: Cell membrane; Multi-pass membrane protein
  Function: Prenyltransferase that catalyzes the transfer of the geranylgeranyl moiety of geranylgeranyl diphosphate (GGPP) to the C2 hydroxyl of (S)-3-O-geranylgeranylglyceryl phosphate (GGGP). This reaction is the second ether-bond-formation step in the biosynthesis of archaeal membrane lipids.
  Evidence for the pathway: by sequence model
Member: CDP-archaeol synthase, gene carS (TK2119), UniProt Q5JEX0, EC 2.7.7.67
  2,3-bis-O-(geranylgeranyl)-sn-glycerol 1-phosphate + CTP + H(+) = CDP-2,3-bis-O-(geranylgeranyl)-sn-glycerol + diphosphate [RHEA:25690]
  Cofactors: Mg(2+)
  Location: Cell membrane; Multi-pass membrane protein
  Function: Catalyzes the formation of CDP-2,3-bis-(O-geranylgeranyl)-sn-glycerol (CDP-archaeol) from 2,3-bis-(O-geranylgeranyl)-sn-glycerol 1-phosphate (DGGGP) and CTP. This reaction is the third ether-bond-formation step in the biosynthesis of archaeal membrane lipids.
  Evidence for the pathway: by sequence model
Member: Glycerol-1-phosphate dehydrogenase [NAD(P)+], gene egsA (TK0789), UniProt Q5JH91, EC 1.1.1.261
  sn-glycerol 1-phosphate + NAD(+) = dihydroxyacetone phosphate + NADH + H(+) [RHEA:21412]
  sn-glycerol 1-phosphate + NADP(+) = dihydroxyacetone phosphate + NADPH + H(+) [RHEA:21416]
  Cofactors: Zn(2+)
  Location: Cytoplasm
  Function: Catalyzes the NAD(P)H-dependent reduction of dihydroxyacetonephosphate (DHAP or glycerone phosphate) to glycerol 1-phosphate (G1P). The G1P thus generated is used as the glycerophosphate backbone of phospholipids in the cellular membranes of Archaea.
  Evidence for the pathway: by sequence model
